Pathway figure: Systems Scale Interactive Exploration Reveals Quantitative and Qualitative Differences in Response to Influenza and Pneumococcal Vaccines
Paper: Systems Scale Interactive Exploration Reveals Quantitative and Qualitative Differences in Response to Influenza and Pneumococcal Vaccines. Gerlinde Obermoser, et al. Immunity. ;38(4):831-844. PMC3681204, F3
Candidate Homo sapiens genes, from OCR of the figure and alias matching: HERC5, RSAD2, OAS1, OAS2, ADAR, GBP2, OAS3, OASL, MX1, SERPING1, CARD16, NMI, ISG20, RBCK1, CASP1, TAP2, TRIM21, CXCL10, ISG15, IFI44L, IFITM3, TYMP, TRIM69, TAP1, IFIT3, RTP4, IFIT1, XAF1, GBP4, IFIH1, GBP5, GBP1, SOCS1, IRF7, EIF2AK2, AIM2, PML, PLSCR1, PARP9, TNFSF10, ZBP1, STAT1, IFIT2, UBE2L6, TRIM22, STAT2, LTB4R, ALOX5, CSF3R, RAB31, CLIP1, ATG3, CSF2RA, GNA15, GNS, CCR1, GRB2, CAPZA2, TNFSF13B, HK2, NDEL1, SERPINB8, MKNK1, CEBPB, ETS2, BCL6, CEBPD, LY96, GCA, TYROBP, CHUK, SLC15A3, ALPL, CR1, OSM, CHST15, FKBP5, IRAK3, LMNB1, FPR1, DENND5A, NLRP12, NCF4, WDFY3, MAPK14, TLR5, SLPI, SIRPB1, PTEN, NUMB, CXCR2

Caption: Modules specifically responsive to the influenza (A) or pneumococcal (B) vaccines were subjected to pathway analysis. Only the genes within each module for which transcript abundance was significantly changed following vaccination were included in this analysis. Genes with at least one connection (indicating for instance protein-protein interaction or regulation) are represented in this figure. An interactive supplement for this figure provides access to the entire list of genes that constitute each module and to extensive functional annotations (iFigure 3: http://www.interactivefigures.com/dm3/vaccine-paperfigure-3.gsp).
